Schematic of the bacterial NER pathway in response to DNA damage
The Nucleotide Excision Repair System of Borrelia burgdorferi Is the Sole Pathway Involved in Repair of DNA Damage by UV Light. Pierre-Olivier Hardy, et al. J Bacteriol. 2013 May;195(10):2220-2231. PMC3650546, F1

Schematic of the bacterial NER pathway in response to DNA damage. (A) The damage site (red nucleotides) is recognized by the UvrA dimer, as part of the UvrA2B2 tetramer complex. UvrB is then loaded by UvrA to scan the DNA for damage. (B) Once an altered base is found, UvrB remains bound to the undamaged strand at the site of damage, forming the UvrB-DNA preincision complex, while UvrA2 is released. (C) Following damage recognition, UvrB recruits the UvrC endonuclease, which first cleaves the phosphodiester backbone on the damaged strand 4 or 5 nucleotides 3′ from the damage and then 8 nucleotides 5′ from the damage site. (D) The damaged strand is then removed by the DNA helicase II (UvrD), leaving a gap of single-stranded DNA (E). (F) DNA polymerase I and DNA ligase are then recruited to fill the gap (G).
